Organism: Homo sapiens

Regulation collected from pathway and interaction resources:
- NFE2L2 (Nuclear factor erythroid 2-related factor 2) regulates transcription of [this gene product] [TransmiR; PMID 22581777]

Target: hsa-miR-1207-5p
Identifier: MIMAT0005871